A human signalling or metabolic network element (an asterisk marks a variant)

Definition
E2 -> ((ESR1/2)+(NCOA1/2/3)) => (BCL2,EBAG9,KRT19,CTSD,TFF1,PGR)

Steps
(1) E2 (Estradiol-17beta) activates ((ESR1/2)+(NCOA1/2/3)) ((ESR1, ESR2)+(NCOA1, NCOA2, NCOA3)).
(2) ((ESR1/2)+(NCOA1/2/3)) induces expression of (BCL2,EBAG9,KRT19,CTSD,TFF1,PGR).

Metabolites
Estradiol-17beta (C00951)

Genes
ESR1; estrogen receptor 1 (GeneID 2099)
ESR2; estrogen receptor 2 (GeneID 2100)
NCOA1; nuclear receptor coactivator 1 (GeneID 8648)
NCOA2; nuclear receptor coactivator 2 (GeneID 10499)
NCOA3; nuclear receptor coactivator 3 (GeneID 8202)
BCL2; BCL2, apoptosis regulator (GeneID 596)
EBAG9; estrogen receptor binding site associated, antigen, 9 (GeneID 9166)
KRT19; keratin 19 (GeneID 3880)
CTSD; cathepsin D (GeneID 1509)
TFF1; trefoil factor 1 (GeneID 7031)
PGR; progesterone receptor (GeneID 5241)

The network described above: Nuclear-initiated estrogen signaling pathway
KEGG network element N00286, Homo sapiens
Type: Reference

Network maps
KISS1-GnRH-LH/FSH-E2 signaling (nt06323)
Breast cancer (nt06270)
Nuclear receptor signaling (cancer) (nt06227)

Pathways
Estrogen signaling pathway (hsa04915)

References
Ascenzi P et al. Structure-function relationship of estrogen receptor alpha and beta: impact on human health. Mol Aspects Med 27:299-402 (2006) doi:10.1016/j.mam.2006.07.001
Egeland NG et al. The Role of MicroRNAs as Predictors of Response to Tamoxifen Treatment in Breast Cancer Patients. Int J Mol Sci 16:24243-75 (2015) doi:10.3390/ijms161024243
McDonnell DP and Norris JD. Connections and regulation of the human estrogen receptor. Science 296:1642-4 (2002) doi:10.1126/science.1071884
Welboren WJ et al. Genomic actions of estrogen receptor alpha: what are the targets and how are they regulated? Endocr Relat Cancer 16:1073-89 (2009) doi:10.1677/ERC-09-0086
Carroll JS et al. Genome-wide analysis of estrogen receptor binding sites. Nat Genet 38:1289-97 (2006) doi:10.1038/ng1901
O'Lone R et al. Genomic targets of nuclear estrogen receptors. Mol Endocrinol 18:1859-75 (2004) doi:10.1210/me.2003-0044
